A drug

Properties:
- Formula: C16H25NO2S
- Exact mass: 295.1606
- Mol weight: 295.44

Efficacy:
- Antiarrhythmic, Antihypertensive, beta-Adrenergic receptor antagonist

Targets:
- ADRB

Pathways of the targets:
- Neuroactive ligand-receptor interaction (hsa04080)
- Adrenergic signaling in cardiomyocytes (hsa04261)

Class:
- Cardiovascular agent
- DG01466  Adrenergic receptor antagonist
- DG01464  beta-Adrenergic receptor antagonist (Beta blocker)
- DG01653  Antiarrhythmics
- DG01806  Class II antiarrhythmic agent

The drug described above: Tertatolol (INN)
KEGG drug D07182

Classification:
- Anatomical Therapeutic Chemical (ATC) classification > C CARDIOVASCULAR SYSTEM > C07 BETA BLOCKING AGENTS > C07A BETA BLOCKING AGENTS > C07AA Beta blocking agents, non-selective > C07AA16 Tertatolol
- Drug groups > Cardiovascular agent > DG01466  Adrenergic receptor antagonist > DG01464  beta-Adrenergic receptor antagonist (Beta blocker) > DG00309  Tertatolol
- Drug groups > Cardiovascular agent > DG01653  Antiarrhythmics > DG01806  Class II antiarrhythmic agent > DG00309  Tertatolol
- Target-based classification of drugs > G Protein-coupled receptors > Rhodopsin family > Adrenaline > ADRB

Comment:
- Propranolol derivative
- ATC code: C07AA16
- Chemical structure group: DG00309

Cross-references:
- CAS: 34784-64-0
- PubChem: 51091520
- LigandBox: D07182
- NIKKAJI: J311.464C
